Organism: Edwardsiella piscicida

Sub-pathway: propanoate from L-threonine
Step 4 of 4: Propionate kinase, gene tdcD (ETAE_0896), UniProt D0ZE10, EC 2.7.2.15
  propanoate + ATP = propanoyl phosphate + ADP [RHEA:23148]
  Cofactors: Mg(2+)
  Evidence for the pathway: by sequence model

Pathway: L-threonine degradation via propanoate pathway (amino-acid degradation) in Edwardsiella piscicida.
